Organism: Mus musculus
Source: CORUM 5.0

Subunits:
- Apc
- Axin2
- Ctnnb1

Complex: Axin2-Ctnnb1-Apc complex